Model showing the proposed mechanisms of lncRNA-mediated regulation of the p53 pathway
Cell cycle regulation by long non-coding RNAs. Masatoshi Kitagawa, et al. Cell Mol Life Sci. 2013;70(24):4785-4794. PMC3830198, F5

Model showing the proposed mechanisms of lncRNA-mediated regulation of the p53 pathway. p53 controls cell cycle arrest, repair, and apoptosis in response to DNA damage. lncRNA-RoR binds to hnRNP-I and collaboratively suppresses p53 mRNA translation. This is an autoregulatory feedback loop that controls p53 levels. In response to DNA damage, p53 is stabilized and activated via phosphorylation mediated by the ATM/ATR pathway. p53 directly binds the target genes and regulates their expression to control cell cycle arrest, repair, and apoptosis. eRNAs are involved in promotion of p53-target genes in p53-dependent cell cycle arrest. p21 and lncRNA-p21, which is transcribed near the p21 Cip1 gene, are p53-target genes. lncRNA-p21 controls the expression of some p53-target genes. p53 function is partially mediated by gene regulation via lncRNA-p21

Text mining of the figure suggests these Homo sapiens genes: ATM, ATR, MDM2
Text mining of the figure suggests these Mus musculus genes: Atm, Atr, Mdm2
